MNXR205565: reaction in the MetaNetX namespace

Reaction: NADH + acetyl-CoA + diphosphate + 9'-Carboxy-alpha-tocotrienol + AMP + H2O2 = 11'-Carboxy-alpha-tocotrienol + ATP + CoA + O2 + NAD(+)
Not balanced or not checked.
Compounds:
- NADH (MNXM10; chebi:57945), C21H27N7O14P2, charge -2, SMILES NC(=O)C1=CN([C@@H]2O[C@H](COP(=O)([O-])OP(=O)([O-])OC[C@H]3O[C@@H](N4C=NC5=C4N=CN=C5N)[C@H](O)[C@@H]3O)[C@@H](O)[C@H]2O)C=CC1
- acetyl-CoA (MNXM1104266; chebi:57288), C23H34N7O17P3S, charge -4, SMILES CC(=O)SCCNC(=O)CCNC(=O)[C@H](O)C(C)(C)COP(=O)([O-])OP(=O)([O-])OC[C@H]1O[C@@H](N2C=NC3=C2N=CN=C3N)[C@H](O)[C@@H]1OP(=O)([O-])[O-]
- diphosphate (MNXM11; chebi:33019), HO7P2, charge -3, SMILES [H]OP(=O)([O-])OP(=O)([O-])[O-]
- 9'-Carboxy-alpha-tocotrienol (MNXM39476; chebi:175091), C24H34O4, charge 0, SMILES CC1=C(C)C2=C(CC[C@@](C)(CC/C=C(\C)CC/C=C(\C)C(=O)O)O2)C(C)=C1O
- AMP (MNXM728294; chebi:456215), C10H12N5O7P, charge -2, SMILES NC1=NC=NC2=C1N=CN2[C@@H]1O[C@H](COP(=O)([O-])[O-])[C@@H](O)[C@H]1O
- H2O2 (MNXM732620; chebi:16240), H2O2, charge 0, SMILES [H]OO[H]
- 11'-Carboxy-alpha-tocotrienol (MNXM33075; chebi:175317), C26H38O4, charge 0, SMILES CC1=C(C)C2=C(CC[C@@](C)(CC/C=C(\C)CC/C=C(\C)CCC(=O)O)O2)C(C)=C1O
- ATP (MNXM3; chebi:30616), C10H12N5O13P3, charge -4, SMILES NC1=NC=NC2=C1N=CN2[C@@H]1O[C@H](COP(=O)([O-])OP(=O)([O-])OP(=O)([O-])[O-])[C@@H](O)[C@H]1O
- CoA (MNXM727276; chebi:57287), C21H32N7O16P3S, charge -4, SMILES CC(C)(COP(=O)([O-])OP(=O)([O-])OC[C@H]1O[C@@H](N2C=NC3=C2N=CN=C3N)[C@H](O)[C@@H]1OP(=O)([O-])[O-])[C@@H](O)C(=O)NCCC(=O)NCCS
- O2 (MNXM735438; chebi:15379), O2, charge 0, SMILES O=O
- NAD(+) (MNXM8; chebi:57540), C21H26N7O14P2, charge -1, SMILES NC(=O)C1=CC=C[N+]([C@@H]2O[C@H](COP(=O)([O-])OP(=O)([O-])OC[C@H]3O[C@@H](N4C=NC5=C4N=CN=C5N)[C@H](O)[C@@H]3O)[C@@H](O)[C@H]2O)=C1

The same reaction in each source database:
- VMH HMR_6433: Water + O2 + h + Nicotinamide adenine dinucleotide + Coenzyme A + ATP + 11-Carboxy-alpha-tocotrienol => Nicotinamide adenine dinucleotide - reduced + Acetyl-CoA + AMP + Diphosphate + Hydrogen peroxide + 9-Carboxy-alpha-tocotrienol + hydroxide ion
